Candidate Homo sapiens genes, from OCR of the figure and alias matching: TRIB2, TRIM21, SMAD3, LDHA, COP1, BAX, CCND1, STAT3, HMGA2, E2F1, CTNNB1, SMURF1, PCBP2, PSMB5, EBP, TFRC, GPX4, PBX3, MEIS1, HOXA9, TCF4

Caption: The role of TRIB2 in the lung cancer cell, liver cancer cell, and leukemia cell proliferation. (A) TRIB2 promotes lung cancer cell proliferation by mediating the ubiquitination and degradation of IκB-α and C/EBPα via COP1 and TRIM21, respectively, and enhancing glucose metabolism via phosphorylating PKM2. MiR-206, miR-140, Let-7c, miR-511, and miR-1297 inhibit lung cancer cell proliferation by inhibiting TRIB2. Notably, miR-511 suppresses TRIB2 and inhibits the proliferation of radiation-resistant A549/R cells. (B) TRIB2 can be activated by the Wnt/TCF pathway through FOXA transcription and promote liver cancer cell proliferation by stabilizing YAP protein through β-TrCP. Additionally, TRIB2 negatively regulates Wnt activity and inhibits liver cancer cell proliferation by reducing TCF4 and β-Catenin expression through β-TrCP, COP1, and Smurf1. TRIB2 also maintains GPX4 expression through its interactions with PCBP2 and PSMB5, protecting cells from oxidative stress and promoting liver cancer cell proliferation. Furthermore, it reduces intracellular iron levels and ROS production by degrading TFRC through β-TrCP, mitigating ferroptosis-related cell death. (C) In Imatinib and Doxorubicin-resistant CML cells, TRIB2 respectively acts on the c-Fos/miR-33a-5p/HMGA2 axis through the ERK signaling pathway and downstream product STAT3 by regulating ERK phosphorylation to promote cell proliferation. Afatinib inhibits AML cell proliferation by inhibiting TRIB2 and inducing caspase-3 cleavage. In drug-resistant AML cells, TRIB2 promotes cell proliferation through Bcl2. E2F1 acts on C/EBPα by activating TRIB2 transcription and forms a feedback loop to promote the proliferation of AML cells. MiR-99a and miR-155 may promote leukemia cell proliferation through TRIB2. Hoxa9/Pbx3/Meis1 complex may promote AML cell proliferation through TRIB2. TRIB2 modulates p16, p19, and p21 through the MAPK signaling pathway, facilitating sustained leukemia cell proliferation after stress. Moreover, TRIB2 increases Cleaved caspase-3 by phosphorylating JNK, inhibiting AML cell proliferation. Created with BioGDP.com. TRIB2, tribbles homolog 2; COP1, constitutively photomorphogenic 1; IκB-α, inhibitory κB-α; TRIM21, tripartite motif-containing protein 21; C/EBPα, CCAAT enhancer-binding protein α; Smad3, small mothers against decapentaplegic 3; Bax, Bcl-2 associated X protein; PKM2, pyruvate kinase M2; GLUT1, glucose transporter 1; LDHA, lactate dehydrogenase A; c-Myc, cellular-myelocytomatosis viral oncogene; TCF, T cell factor; FOXA, forkhead box A; β-TrCP, β-transducin repeats-containing protein; YAP, Yes-associated protein; TEAD; transcriptional enhanced associate domain; Smurf1, Smad ubiquitination regulatory factor 1; TFRC, transferrin receptor; ROS, reactive oxygen species; PCBP2, Poly (rC) binding protein 2; PSMB5, proteasome 20S subunit beta 5; Ub, ubiquitin; GPX4, glutathione peroxidase 4; ERK, extracellular regulated protein kinase; c-Fos, oncogene Fos; HMGA2, high mobility group protein A2; JNK, c-Jun N-terminal kinase; Bcl-2, B cell lymphoma-2; MAPK, mitogen-activated protein kinase; STAT3, signal transducer and activator of transcription 3; E2F1, E2F transcription factor 1; Hoxa, Homeobox a
Paper: The role of tribbles homolog 2 in cell proliferation. Wenkang Zhang, et al. Cell Commun Signal. 2025;23(NA). PMC11702054, F3
Pathway figure: TRIB2 in the lung cancer cell, liver cancer cell, and leukemia cell proliferation
